L-histidine biosynthesis in Bradyrhizobium sp. (strain ORS 278)

Class: Amino-acid biosynthesis

Sub-pathway: L-histidine from 5-phospho-alpha-D-ribose 1-diphosphate
Step 1 of 9: ATP phosphoribosyltransferase, gene hisG (BRADO6107), UniProt A4Z0T3, EC 2.4.2.17
  1-(5-phospho-beta-D-ribosyl)-ATP + diphosphate = 5-phospho-alpha-D-ribose 1-diphosphate + ATP [RHEA:18473]
  Cofactors: Mg(2+)
  Regulation: Feedback inhibited by histidine.
  Location: Cytoplasm
  Evidence for the pathway: by sequence model
Step 3 of 9: Phosphoribosyl-AMP cyclohydrolase, gene hisI (BRADO2985), UniProt A4YSB5, EC 3.5.4.19
  1-(5-phospho-beta-D-ribosyl)-5'-AMP + H2O = 1-(5-phospho-beta-D-ribosyl)-5-[(5-phospho-beta-D-ribosylamino)methylideneamino]imidazole-4-carboxamide [RHEA:20049]
  Cofactors: Mg(2+), Zn(2+)
  Location: Cytoplasm
  Function: Catalyzes the hydrolysis of the adenine ring of phosphoribosyl-AMP.
  Evidence for the pathway: by sequence model
Step 4 of 9: 1-(5-phosphoribosyl)-5-[(5-phosphoribosylamino)methylideneamino] imidazole-4-carboxamide isomerase, gene hisA (BRADO0215), UniProt A4YJV4, EC 5.3.1.16
  1-(5-phospho-beta-D-ribosyl)-5-[(5-phospho-beta-D-ribosylamino)methylideneamino]imidazole-4-carboxamide = 5-[(5-phospho-1-deoxy-D-ribulos-1-ylimino)methylamino]-1-(5-phospho-beta-D-ribosyl)imidazole-4-carboxamide [RHEA:15469]
  Location: Cytoplasm
  Evidence for the pathway: by sequence model
Step 5 of 9: Imidazole glycerol phosphate synthase subunit HisF, gene hisF (BRADO0216), UniProt A4YJV5, EC 4.3.2.10
  5-[(5-phospho-1-deoxy-D-ribulos-1-ylimino)methylamino]-1-(5-phospho-beta-D-ribosyl)imidazole-4-carboxamide + L-glutamine = D-erythro-1-(imidazol-4-yl)glycerol 3-phosphate + 5-amino-1-(5-phospho-beta-D-ribosyl)imidazole-4-carboxamide + L-glutamate + H(+) [RHEA:24793]
  Location: Cytoplasm
  Evidence for the pathway: by sequence model
Step 6 of 9: Imidazoleglycerol-phosphate dehydratase, gene hisB (BRADO0212), UniProt A4YJV1, EC 4.2.1.19
  D-erythro-1-(imidazol-4-yl)glycerol 3-phosphate = 3-(imidazol-4-yl)-2-oxopropyl phosphate + H2O [RHEA:11040]
  Location: Cytoplasm
  Evidence for the pathway: by sequence model
